A compound

[Properties]
- Formula: C17H24O9
- Exact mass: 372.1420
- Mol weight: 372.37

[Reactions]
- this compound + H2O <=> Sinapyl alcohol + D-Glucose (R03604, EC 3.2.1.126)
- UDP-glucose + Sinapyl alcohol <=> UDP + this compound (R03605, EC 2.4.1.111)

[Pathways]
- Phenylpropanoid biosynthesis (map00940)

[Classification]
- Phytochemical compounds > Phenylpropanoids > Monolignols > Sinapate derivatives

The compound described above: Syringin
KEGG compound C01533
Also called: Eleutheroside B

[Cross-references]
- CAS: 118-34-3
- PubChem: 4695
- ChEBI: 9380
- KNApSAcK: C00000010 C00030167
- 3DMET: B04802
- NIKKAJI: J246.058K
